Chorismate biosynthesis in Histophilus somni (strain 129Pt) (Haemophilus somnus)

Class: Metabolic intermediate biosynthesis

Sub-pathway: chorismate from D-erythrose 4-phosphate and phosphoenolpyruvate
Step 2 of 7: 3-dehydroquinate synthase, gene aroB (HS_1114), UniProt Q0I432, EC 4.2.3.4
  7-phospho-2-dehydro-3-deoxy-D-arabino-heptonate = 3-dehydroquinate + phosphate [RHEA:21968]
  Cofactors: Co(2+), Zn(2+), NAD(+)
  Location: Cytoplasm
  Evidence for the pathway: by sequence model
Step 3 of 7: 3-dehydroquinate dehydratase, gene aroQ (HS_0570), UniProt Q0I1Y1, EC 4.2.1.10
  3-dehydroquinate = 3-dehydroshikimate + H2O [RHEA:21096]
  Function: Catalyzes a trans-dehydration via an enolate intermediate.
  Evidence for the pathway: by sequence model
Step 4 of 7: Shikimate dehydrogenase (NADP(+)), gene aroE (HS_0006), UniProt Q0I1B7, EC 1.1.1.25
  shikimate + NADP(+) = 3-dehydroshikimate + NADPH + H(+) [RHEA:17737]
  Evidence for the pathway: by sequence model
Step 6 of 7: 3-phosphoshikimate 1-carboxyvinyltransferase, gene aroA (HS_0613), UniProt Q0I320, EC 2.5.1.19
  3-phosphoshikimate + phosphoenolpyruvate => 5-O-(1-carboxyvinyl)-3-phosphoshikimate + phosphate [RHEA:21256]
  Location: Cytoplasm
  Evidence for the pathway: by sequence model
Step 7 of 7: Chorismate synthase, gene aroC (HS_1205), UniProt Q0I3U1, EC 4.2.3.5
  5-O-(1-carboxyvinyl)-3-phosphoshikimate = chorismate + phosphate [RHEA:21020]
  Cofactors: FMNH2
  Evidence for the pathway: by sequence model
